Reaction: UDPglucuronate + Naproxen <-> UDP + Naproxen glucuronide (SABIO-RK)

Canis familiaris: glucuronosyltransferase (EC 2.4.1.17), UGT2B31 (Q6K1J1). Source: Cloning and characterisation of the first drug-metabolising canine UDP-glucuronosyltransferase of the 2B subfamily (PMID 12694866).
  UDPglucuronate + Naproxen => Naproxen glucuronide + UDP; tissue liver; rate law Michaelis-Menten; recombinant; pH 7.4, 37 °C; concentration(UDPglucuronate) 0.002 M, Vmax 1.917e-10 ± 5.833e-11 mol s^-1 g^-1, Km(Naproxen) 0.00058 ± 8e-05 M, concentration(Naproxen) 0 to 0.0005 M, Vmax/Km(Naproxen) 3.333e-07 ± 1.667e-07 l g^-1 s^-1, concentration(unknown compound) 0.005 to 0.03 mg/ml
Homo sapiens: glucuronosyltransferase (EC 2.4.1.17).
  UDPglucuronate + Naproxen => UDP + Naproxen glucuronide; rate law Competitive inhibition; recombinant; 37 °C; concentration(UDPglucuronate) 0.002 M, Ki(Rosmarinate) 1.51e-05 M, concentration(Mg2+) 0.008 M, concentration(Rosmarinate) 1e-07 to 0.0002 M, IC50(Rosmarinate) 2.34e-05 ± 3.04e-06 M, concentration(Naproxen) 2.5e-05 M, concentration(unknown compound) 0.2 mg/ml
Homo sapiens: glucuronosyltransferase (EC 2.4.1.17), UGT2B7 (P16662). Source: Cloning and characterisation of the first drug-metabolising canine UDP-glucuronosyltransferase of the 2B subfamily (PMID 12694866).
  Naproxen + UDPglucuronate => UDP + Naproxen glucuronide; tissue liver; rate law Michaelis-Menten; recombinant; pH 7.4, 37 °C; Vmax/Km(Naproxen) 5.667e-06 ± 5.167e-06 l g^-1 s^-1, Km(Naproxen) 0.00025 ± 0.00016 M, concentration(Naproxen) 0 to 0.0005 M, concentration(UDPglucuronate) 0.002 M, concentration(unknown compound) 0.005 to 0.03 mg/ml, Vmax 8.833e-10 ± 5e-10 mol s^-1 g^-1
Homo sapiens: glucuronosyltransferase (EC 2.4.1.17), UGT1A6 (P19224). Source: Influence of mutations associated with Gilbert and Crigler-Najjar type II syndromes on the glucuronidation kinetics of bilirubin and other UDP-glucuronosyltransferase 1A substrates (PMID 18004206).
  UDPglucuronate + Naproxen => Naproxen glucuronide + UDP; rate law Michaelis-Menten; recombinant; pH 7.4, 37 °C; concentration(UDPglucuronate) 0.005 M, Km(Naproxen) 0.000815 ± 1.2e-05 M, concentration(unknown compound) 0.5 mg/ml, Vmax/Km(Naproxen) 5.333e-06 l g^-1 s^-1, Vmax 4.4e-09 ± 4.667e-11 mol s^-1 g^-1, concentration(Naproxen) 0.0001 to 0.005 M
Homo sapiens: glucuronosyltransferase (EC 2.4.1.17), UGT1A3 (P35503). Source: Influence of mutations associated with Gilbert and Crigler-Najjar type II syndromes on the glucuronidation kinetics of bilirubin and other UDP-glucuronosyltransferase 1A substrates (PMID 18004206).
  UDPglucuronate + Naproxen => Naproxen glucuronide + UDP
  UDPglucuronate + Naproxen => Naproxen glucuronide + UDP; rate law Michaelis-Menten; recombinant; pH 7.4, 37 °C; concentration(unknown compound) 1.5 mg/ml, Km(Naproxen) 0.0041 ± 2.6e-05 M, Vmax 8e-10 ± 6.667e-12 mol s^-1 g^-1, concentration(UDPglucuronate) 0.005 M, Vmax/Km(Naproxen) 2e-07 l g^-1 s^-1, concentration(Naproxen) 0.0005 to 0.01 M
Homo sapiens: glucuronosyltransferase (EC 2.4.1.17), UGT1A10 (Q9HAW8). Source: Influence of mutations associated with Gilbert and Crigler-Najjar type II syndromes on the glucuronidation kinetics of bilirubin and other UDP-glucuronosyltransferase 1A substrates (PMID 18004206).
  Naproxen + UDPglucuronate => UDP + Naproxen glucuronide; rate law Allosteric feedback inhibition; recombinant; pH 7.4, 37 °C; Km(Naproxen) 0.000378 ± 3.6e-05 M, Vmax 3.017e-09 ± 1.45e-10 mol s^-1 g^-1, Ki(Naproxen) 0.01214 ± 0.002777 M, concentration(Naproxen) 5e-05 to 0.004 M, concentration(UDPglucuronate) 0.005 M, concentration(unknown compound) 1.5 mg/ml, Vmax/Km(Naproxen) 8e-06 l g^-1 s^-1